EC 1.1.1.230: 3alpha-hydroxyglycyrrhetinate dehydrogenase

Class: Oxidoreductases (EC 1.-.-.-) > Acting on the CH-OH group of donors (EC 1.1.-.-) > With NAD(+) or NADP(+) as acceptor (EC 1.1.1.-)
Reaction catalysed:
- 3alpha-hydroxyglycyrrhetinate + NADP(+) = 3-oxoglycyrrhetinate + NADPH + H(+)
Rhea reactions: 3alpha-hydroxyglycyrrhetinate + NADP(+) = 3-oxoglycyrrhetinate + NADPH + H(+) (RHEA:20816)
Comments:
- Highly specific to 3alpha-hydroxy derivatives of glycyrrhetinate and its analogs.
- Not identical to EC 1.1.1.50.
